Pathway figure: Integrated transcriptomic and metabolomic analysis of starch and sucrose metabolism in roots of sweet potato (I
Paper: Potassium-regulated sucrose and trehalose-6-phosphate metabolism underpins root adaptation to drought in sweet potato (Ipomoea batatas (L.) Lam): an integrated transcriptomic and metabolomic study. Shihao Huang, et al. BMC Plant Biol. 2026;26(NA). PMC13224570, F6

Caption: Integrated transcriptomic and metabolomic analysis of starch and sucrose metabolism in roots of sweet potato (I. batatas (L.) Lam.) at the branching stage in response to K supply under drought. Scheme of the starch and sucrose metabolism pathway annotated with log2 fold changes in gene expression (squares) and metabolite abundance (ovals) between treatments. Colors represent log2 fold changes (T vs CK), with values ranging from –7.5 to 7.5; green indicates down-regulation and red indicates up-regulation, with intermediate colors denoting intermediate changes. White symbols denote genes or metabolites that were not detected or did not change significantly. CK, drought without K; T, drought with K supplied
